Organism: Oryctolagus cuniculus
Source: iPTMnet
Note: the organism is that of the substrates

Substrates (phosphorylation sites) (1):
- GYS1 (glycogen synthase 1): S641 (UniProt); S645 (UniProt); S649 (UniProt); S653 (UniProt); PMID 14593110, 2820993

Enzyme: GSK3-alpha
